# Fgfr4
Organism: Mus musculus
Protein name: Fibroblast growth factor receptor 4

Ligands in cell-cell communication lists:
Fgf1 (Fibroblast growth factor 1): listed by Baccin 2020, Cain 2020, CellChatDB v2, CellTalkDB, ConnectomeDB2025, Ding 2016, LIANA mouse consensus, NicheNet v1, Skelly 2018, Yuzwa 2016; FGF signalling; secreted signaling; GrowthFactor; secreted ligand; curators' verdict: correct; PMID 4393358, 29812912, 16597617, 10336501, 10736564, 22442730, 8663044
Fgf2 (Fibroblast growth factor 2): listed by Baccin 2020, Cain 2020, CellChatDB v2, CellTalkDB, ConnectomeDB2025, Ding 2016, LIANA mouse consensus, NicheNet v1, Skelly 2018, Yuzwa 2016; FGF signalling; secreted signaling; inferred from the human pair; Cytokine; secreted ligand; curators' verdict: not expressed; PMID 4393358, 20547770, 16597617, 10950949, 8530375
Fgf15 (Fibroblast growth factor 15): listed by Baccin 2020, Cain 2020, CellChatDB v2, CellTalkDB, ConnectomeDB2025, LIANA mouse consensus, NicheNet v1, Skelly 2018, Yuzwa 2016; FGF signalling; secreted signaling; inferred from the human pair; GrowthFactor; secreted ligand; curators' verdict: not expressed; PMID 4393358, 17623664, 10525310, 14730967, 16597617
Fgf17 (Fibroblast growth factor 17): listed by Baccin 2020, Cain 2020, CellChatDB v2, CellTalkDB, ConnectomeDB2025, LIANA mouse consensus, NicheNet v1, Skelly 2018, Yuzwa 2016; FGF signalling; secreted signaling; inferred from the human pair; GrowthFactor; secreted ligand; curators' verdict: not expressed; PMID 4393358, 16597617, 10751172
Fgf18 (Fibroblast growth factor 18): listed by Baccin 2020, Cain 2020, CellChatDB v2, CellTalkDB, ConnectomeDB2025, LIANA mouse consensus, NicheNet v1, Skelly 2018, Yuzwa 2016; FGF signalling; secreted signaling; inferred from the human pair; GrowthFactor; secreted ligand; curators' verdict: correct; PMID 4393358, 16597617, 10751172
Fgf4 (Fibroblast growth factor 4): listed by Baccin 2020, Cain 2020, CellChatDB v2, CellTalkDB, ConnectomeDB2025, LIANA mouse consensus, NicheNet v1, Skelly 2018, Yuzwa 2016; FGF signalling; secreted signaling; inferred from the human pair; GrowthFactor; secreted ligand; curators' verdict: not expressed; PMID 4393358, 1385111, 8663044
Fgf5 (Fibroblast growth factor 5): listed by Baccin 2020, Cain 2020, CellChatDB v2, CellTalkDB, ConnectomeDB2025, LIANA mouse consensus, NicheNet v1, Skelly 2018, Yuzwa 2016; FGF signalling; secreted signaling; inferred from the human pair; GrowthFactor; secreted ligand; curators' verdict: not expressed; PMID 4393358, 16597617, 8663044
Fgf6 (Fibroblast growth factor 6): listed by Baccin 2020, Cain 2020, CellChatDB v2, CellTalkDB, ConnectomeDB2025, LIANA mouse consensus, NicheNet v1, Skelly 2018, Yuzwa 2016; FGF signalling; secreted signaling; inferred from the human pair; GrowthFactor; secreted ligand; curators' verdict: not expressed; PMID 4393358, 1385111, 16597617, 8663044
Fgf8 (Fibroblast growth factor 8): listed by Baccin 2020, Cain 2020, CellChatDB v2, CellTalkDB, ConnectomeDB2025, LIANA mouse consensus, NicheNet v1, Skelly 2018, Yuzwa 2016; FGF signalling; secreted signaling; inferred from the human pair; GrowthFactor; secreted ligand; curators' verdict: not expressed; PMID 4393358, 16597617, 10736564, 8663044
Fgf9 (Fibroblast growth factor 9): listed by Baccin 2020, Cain 2020, CellChatDB v2, CellTalkDB, ConnectomeDB2025, LIANA mouse consensus, NicheNet v1, Skelly 2018, Yuzwa 2016; FGF signalling; secreted signaling; inferred from the human pair; GrowthFactor; secreted ligand; curators' verdict: not expressed; PMID 4393358, 16597617, 8663044
Fgf16 (Fibroblast growth factor 16): listed by Baccin 2020, Cain 2020, CellChatDB v2, CellTalkDB, ConnectomeDB2025, LIANA mouse consensus, NicheNet v1, Skelly 2018; FGF signalling; secreted signaling; inferred from the human pair; GrowthFactor; secreted ligand; curators' verdict: not expressed; PMID 4393358, 16597617
Fgf20 (Fibroblast growth factor 20): listed by Baccin 2020, Cain 2020, CellChatDB v2, CellTalkDB, ConnectomeDB2025, LIANA mouse consensus, NicheNet v1, Skelly 2018; FGF signalling; secreted signaling; inferred from the human pair; predicted; GrowthFactor; secreted ligand; curators' verdict: not expressed; PMID 4393358, 15621532, 16597617
Fgf23 (Fibroblast growth factor 23): listed by Baccin 2020, Cain 2020, CellChatDB v2, CellTalkDB, ConnectomeDB2025, LIANA mouse consensus, NicheNet v1, Skelly 2018; FGF signalling; secreted signaling; inferred from the human pair; GrowthFactor; secreted ligand; curators' verdict: not expressed; PMID 4393358, 17623664, 16597617, 16081635
Fgf21 (Fibroblast growth factor 21): listed by Baccin 2020, Cain 2020, ConnectomeDB2025, LIANA mouse consensus, NicheNet v1, Skelly 2018; inferred from the human pair; predicted; GrowthFactor; secreted ligand; curators' verdict: not expressed; PMID 16597617
Fgf3 (Fibroblast growth factor 3): listed by Baccin 2020, Cain 2020, LIANA mouse consensus, NicheNet v1, Skelly 2018, Yuzwa 2016; predicted; GrowthFactor; secreted ligand; curators' verdict: not expressed; PMID 8663044
Fgf7 (Fibroblast growth factor 7): listed by Baccin 2020, Cain 2020, LIANA mouse consensus, NicheNet v1, Skelly 2018, Yuzwa 2016; predicted; GrowthFactor; secreted ligand; curators' verdict: incorrect; PMID 7680645
Fgf13 (Fibroblast growth factor 13): listed by Cain 2020, CellTalkDB, LIANA mouse consensus, NicheNet v1, Skelly 2018; PMID 16597617
Fgf11 (Fibroblast growth factor 11): listed by Cain 2020, CellTalkDB, NicheNet v1, Skelly 2018; PMID 16597617
Fgf12 (Fibroblast growth factor 12): listed by Cain 2020, CellTalkDB, NicheNet v1, Skelly 2018; PMID 16597617
Fgf14 (Fibroblast growth factor 14): listed by Cain 2020, CellTalkDB, NicheNet v1, Skelly 2018; PMID 16597617
Fgf10 (Fibroblast growth factor 10): listed by Cain 2020, NicheNet v1, Skelly 2018
Bmp2 (Bone morphogenetic protein 2): listed by NicheNet v1; predicted
Bmp4 (Bone morphogenetic protein 4): listed by NicheNet v1; predicted
Cdh2 (Cadherin-2): listed by NicheNet v1; predicted
Fam3b (Protein FAM3B): listed by ConnectomeDB2025; inferred from the human pair; PMID 33975953
Kl (Klotho): listed by NicheNet v1; predicted
Osgin1 (Oxidative stress-induced growth inhibitor 1): listed by NicheNet v1; predicted
Pik3cb (Phosphatidylinositol 4,5-bisphosphate 3-kinase catalytic subunit beta isoform): listed by NicheNet v1; predicted
Scgb3a1 (Secretoglobin family 3A member 1): listed by NicheNet v1; predicted